SHMT2: pathway-derived functional interactions
Reactome functional interaction network. Organism: Homo sapiens.

SHMT2 is functionally linked, without direction, to [same complex, shared input] LONP1.